MNXR185659: terpendole F oxidase

Reaction: terpendole G (MNXM1100342) + Flavin (MNXM729101) + 2 H2O (WATER) = terpendole F (MNXM1100854) + Reduced flavin (MNXM728242) + O2 (MNXM735438)
Not balanced or not checked.
Compounds:
- terpendole G (MNXM1100342; chebi:144401), C28H37NO4, charge 0, SMILES CC(C)(O)[C@@H]1C[C@@H](O)[C@]2(C=O)[C@H](CC[C@@]3(C)[C@H]2CC[C@H]2CC4=C(NC5=CC=CC=C54)[C@@]23C)O1
- Flavin (MNXM729101; seedM:cpd11630), C12H9N4O2*, charge 0, SMILES [*]N1C2=CC(C)=C(C)C=C2N=C2C(=O)NC(=O)N=C21
- H2O (WATER; mnx:WATER), H2O, charge 0, SMILES [H]O[H]
- terpendole F (MNXM1100854; chebi:192689), C28H39NO4, charge 0, SMILES CC(C)(O)[C@@H]1C[C@@H](O)[C@]2(CO)[C@H](CC[C@@]3(C)[C@H]2CC[C@H]2CC4=C(NC5=C4C=CC=C5)[C@@]23C)O1
- Reduced flavin (MNXM728242; seedM:cpd21035), C12H11N4O2*, charge 0, SMILES [*]N1C2=CC(C)=C(C)C=C2NC2C(=O)NC(=O)N=C21
- O2 (MNXM735438; chebi:15379), O2, charge 0, SMILES O=O

The same reaction in each source database:
- ModelSEED rxn44319 (terpendole F oxidase): O2 + Reduced flavin + terpendole F = 2 H2O + H+ + Flavin + Terpendole G
